Reaction: 2-nitrophenyl beta-D-galactoside (MNXM165991) + Protein N-phosphohistidine (MNXM730390) = o-Nitrophenyl beta-D-galactopyranoside 6-phosphate (MNXM168730) + Protein histidine (MNXM3704)
Not balanced or not checked.

The same reaction in each source database:
- SABIO-RK: Protein N-phosphohistidine + o-Nitrophenyl-beta-D-galactoside = Protein histidine + o-Nitrophenyl beta-D-galactopyranoside 6-phosphate

Names: protein-N(pi)-phosphohistidine--lactose phosphotransferase
EC numbers: 2.7.1.207 (protein-N(pi)-phosphohistidine--lactose phosphotransferase)
Source identifiers: SABIO-RK 15864
MetaNetX MNXR195238
